A lipid-related gene of Rattus norvegicus (LIPID MAPS Proteome Database).

EC Number: 1.6.5.2
Summary: enzyme that acts as an antioxidant; involved in increasing neuronal damage after injury [RGD, Feb 2006]
Biophysicochemical Properties: Kinetic parameters: KM=85 uM for NADH ; KM=39 uM for NADPH ; Note=kcat is 0.075 min(-1) NADH with as substrate. kcat is 0.074 min(-1) with NADPH as substrate ;
Catalytic Activity: NAD(P)H + a quinone = NAD(P)(+) + a hydroquinone. {ECO:0000269 PubMed:1703398, ECO:0000269 PubMed:7862630}.
Cofactor: Name=FAD; Xref=ChEBI:CHEBI:57692; Evidence= ;
Function: The enzyme apparently serves as a quinone reductase in connection with conjugation reactions of hydroquinons involved in detoxification pathways as well as in biosynthetic processes such as the vitamin K-dependent gamma-carboxylation of glutamate residues in prothrombin synthesis. {ECO:0000269 PubMed:1703398, ECO:0000269 PubMed:7862630}.
Induction: By polycyclic hydrocarbons (Governed by the aromatic hydrocarbon-responsive (AH) locus).
Similarity: Belongs to the NAD(P)H dehydrogenase (quinone) family
Subcellular Location: Cytoplasm .
Subunit: Homodimer
KEGG pathways: Ubiquinone and other terpenoid-quinone biosynthesis
Reactome pathways: Metabolism; Metabolism of amino acids and derivatives; Regulation of ornithine decarboxylase (ODC)
GO function: poly(A) RNA binding (IEA); superoxide dismutase activity (IMP); NAD(P)H dehydrogenase (quinone) activity (IDA)
GO process: aging (IEP); negative regulation of catalytic activity (IEA); positive regulation of neuron apoptotic process (IMP); removal of superoxide radicals (IMP); response to estradiol (IEP); response to ethanol (IEP); response to nutrient (IEP); response to organic cyclic compound (IEP); response to oxidative stress (IEP); superoxide metabolic process (IMP)
GO component: cytosol (IDA); extracellular vesicular exosome (IEA); neuronal cell body (IDA)
Domains: Flavodoxin-like fold; Flavoprotein-like

This is Nqo1, NAD(P)H dehydrogenase, quinone 1 (Rattus norvegicus).